Organism: Mus musculus
Source: miRTarBase
Content: experimentally tested microRNA to target interactions; genes are those of the organism named

Weak evidence from HITS-CLIP聽, PMID 24038734 (2):
- Slfn5 (schlafen 5)
- Baz2a (bromodomain adjacent to zinc finger domain, 2A)

microRNA: hsa-miR-301a-5p
